A KEGG ortholog group

Pathways
- PI3K-Akt signaling pathway (map04151)
- NOD-like receptor signaling pathway (map04621)
- Salmonella infection (map05132)
- Yersinia infection (map05135)

Functional classification
- KEGG Orthology (KO) > Brite Hierarchies > Protein families: metabolism > Protein kinases
- Enzymes > 2. Transferases > 2.7  Transferring phosphorus-containing groups > 2.7.11  Protein-serine/threonine kinases > 2.7.11.13  protein kinase C
- Protein kinases > Serine/threonine kinases: AGC group > PKN family

Name of this ortholog: serine/threonine-protein kinase N1
KEGG ortholog K06071
Symbol: PKN1
EC: 2.7.11.13

Genes in model organisms
- Homo sapiens (human): PKN3, PKN1, PKN2
- Mus musculus (house mouse): Pkn1
- Rattus norvegicus (rat): Pkn1
- Danio rerio (zebrafish): pkn1b, pkn1a

References
- Palmer RH et al. Identification of multiple, novel, protein kinase C-related gene products. FEBS Lett 356:5-8 (1994) PMID:7988719
